SARS-CoV-2 and COVID-19 pathway
Organism: Homo sapiens. WikiPathways WP4846.
Classified as: COVID-19; disease by infectious agent; disease pathway

Collaborative project for curation biological processes involved in the COVID-19 disease after SARS-Cov-2 infection. It focuses on experimental evidence and plays with improved annotation of complexes and with the Evidence and Conclusion Ontology. The complexes link to EBI's Complex Portal, resulting from a collaboration with that database at the recent online ELIXIR biohackathon. Editing this pathway is (at this moment) coordinated via the wikipathways.slack.com #sarscov2 channel. Additionally, please feel free to add suggestions to the discussion page (see the tab at the top of this page). The large viral Spike protein (S or surface glycoprotein) forms trimers. It interacts with the host's ACE2 receptor to establish binding (Hoffmann et al 2020). There are suggestions for more than one cell entry mechanism, with the evidence for ACE2/TMPRSS2 entry being most clear now. Lack of expression of TMPRSS2 may explain age differences in COVID19 severity. In this mechanism, to enter the virus needs to be primed by the host protease TMPRSS2 that splits the Spike protein into 2 peptides S1 and S2. S1 contains the ACE2 receptor binding site, S2 binds to the host cell membrane which leads to membrane fusion, the start of the uptake process. The ACE2 receptor interaction was also suggested as the start of specific lung-damaging effects. Other human genes that may be involved in alternative cell uptake mechanisms include CTSL and SLC6A19.

Steps of the pathway:
- cholesterol is linked to cholesterol (stimulated by ACAT (ACAT1); PMID 32944968)
- 25HC stimulates ACAT (ACAT1) (PMID 32944968)
- 3xS:trimer complex is linked to 3xS:ACE2:recognition complex complex
- 3xS:ACE2:recognition complex complex -> [Endocytosis]
- [Endocytosis] -> organelle
- orf3a -> [Activation of NLRP3 inflammasome]
- nsp9:nsp10 complex -> [Pathogenesis]
- S => S2 (catalysed by FURIN; PMID 32376634)
- S2 binds NRP1 (PMID 33082293)
- S binds heparan sulfate (PMID 32653452, 32970989)
- S => S2 (catalysed by TMPRSS2; PMID 32142651)
- S binds ACE2 (inhibited by sphingosine; PMID 32125455, 32132184, 32142651, 32917722)
- S2 -> [Membrane fusion] (PMID 32944968)
- [Membrane fusion] -> orf1
- orf1 drives transcription or translation of orf1ab (rep)
- orf1 binds TLR7 (PMID 32706371)
- orf1ab (rep) is linked to orf1ab (rep)
- orf1ab (rep) => ExoN
- orf1ab (rep) => nsp16
- orf1ab (rep) => nsp9
- orf1ab (rep) => nsp10
- orf1ab (rep) => nsp15
- orf1ab (rep) => nsp8
- orf1ab (rep) => nsp12
- orf1ab (rep) => nsp7
- orf1ab (rep) => nsp1
- orf1ab (rep) => nsp2
- orf1ab (rep) => PL2-PRO
- orf1ab (rep) => 3CL-PRO
- orf1ab (rep) => nsp4
- orf1ab (rep) => nsp5
- orf1ab (rep) => nsp6
- orf1ab (rep) => nsp13
- ExoN stimulates [Viral RNA synthesis] (PMID 32938769)
- nsp16 is linked to nsp16 (PMID 32511376)
- nsp9 is linked to nsp9
- nsp10 -> [Hijack of ubiquitination]
- nsp10 is linked to nsp10
- nsp10 is linked to nsp10 (PMID 32511376)
- nsp15 -> [Integrative stress response]
- nsp8 is linked to nsp8 (PMID 32438371)
- nsp12 is linked to nsp12 (PMID 32438371)
- nsp7 is linked to nsp7 (PMID 32438371)
- nsp1 is linked to nsp1 (PMID 32680882)
- PL2-PRO is linked to PL2-PRO (PMID 23943763)
- PL2-PRO -> [Type I interferon induction and signaling]
- nsp4 is linked to nsp4 (PMID 23943763)
- nsp6 is linked to nsp6 (PMID 23943763)
- nsp13 -> [Type I interferon induction and signaling]
- TLR7 -> [Type I interferon induction and signaling] (PMID 32706371)
- orf1 drives transcription or translation of orf1
- orf1 drives transcription or translation of orf1a
- surface glycoprotein drives transcription or translation of surface glycoprotein
- ORF3a drives transcription or translation of orf3a
- envelope protein drives transcription or translation of E
- membrane glycoprotein drives transcription or translation of M
- 40S:nsp1-40S complex:nsp1 complex -| [Protein expression] (PMID 32680882)
- ORF6 drives transcription or translation of orf6
- ORF7a drives transcription or translation of orf7a
- ORF7b drives transcription or translation of orf7b
- ORF8 drives transcription or translation of orf8
- nucleocapsid phosphoprotein drives transcription or translation of N
- ORF10 drives transcription or translation of orf10
- S binds ACE2 (PMID 33244168)
- 3xS complex -> 3xS:HDL complex (PMID 33244168)
- 3xS:HDL complex is linked to ACE2:3xS:recognition complex:SCARB1:HDL complex (PMID 33244168)
- ACE2:3xS:recognition complex:SCARB1:HDL complex -> [Endocytosis] (PMID 33244168)
- HDL binds SCARB1 (PMID 33244168)
- S binds HDL (PMID 33244168)

Also drawn, without a connecting line: SARS-CoV-2 RNA:N complex; SLC6A19:ACE2:3xS:recognition complex complex; CTSL; E; M; TMPRSS4; SARS-CoV-2 proteins; SARS-CoV-2 RNA; orf14 (9c)

Gene products (29): S, SCARB1, SLC6A19, CTSL, TLR7, TMPRSS4, FURIN, ACAT1, orf1a, TMPRSS2, rep, ACE2, 3a, N, M, E, orf1, ORF3a, ORF6, ORF7a, ORF8, ORF10, nucleocapsid phosphoprotein, membrane glycoprotein, envelope protein, surface glycoprotein, ORF7b, 9c, NRP1

Small molecules: 25HC, HDL, heparan sulfate, sphingosine, cholesterol

Linked pathways: Protein expression; Integrative stress response; Pathogenesis; Viral RNA synthesis; Type I interferon induction and signaling; Hijack of ubiquitination; Activation of NLRP3 inflammasome; Endocytosis; Membrane fusion
Diagram labels: Human cell; cell membrane cholesterol depletion; Virion
Notes on components:
- nsp1: Host translation inhibitor nsp1
- nsp16: 2'-O-methyltransferase
Literature for components:
- nsp1: PMID 32680882
- CTSL: PMID 32489508
- TMPRSS4: PMID 32404436
- FURIN: PMID 32376634
- orf1a: PMID 32169673
- TMPRSS2: PMID 32142651, 32662421
- N: PMID 32159237
- M: PMID 32159237
- E: PMID 32159237
- surface glycoprotein: PMID 32159237, 32155444
- S: PMID 32159237, 32155444
- 3CL-PRO: PMID 32529116
- nsp9: PMID 32592996
- nsp12: PMID 32283108, 32321524, 32529116
- ExoN: PMID 32283108
- orf14 (9c): PMID 33083157
- NRP1: PMID 33082293
References:
- (2020) Mutations of SARS-CoV-2 nsp14 exhibit strong association with increased genome-wide mutation load. PeerJ. PMID 33083157
- (2020) Structural basis for translational shutdown and immune evasion by the Nsp1 protein of SARS-CoV-2. Science. PMID 32680882
- (2013) Severe acute respiratory syndrome coronavirus nonstructural proteins 3, 4, and 6 induce double-membrane vesicles. mBio. PMID 23943763
- (2020) SARS-CoV-2 Infection Depends on Cellular Heparan Sulfate and ACE2. Cell. PMID 32970989
- (2020) Structure, Function, and Antigenicity of the SARS-CoV-2 Spike Glycoprotein. Cell. PMID 32155444
- (2020) Characterization of heparin and severe acute respiratory syndrome-related coronavirus 2 (SARS-CoV-2) spike glycoprotein binding interactions. Antiviral Res. PMID 32653452
- https://www.youtube.com/watch?v=e2Qi-hAXdJo. URL https://www.youtube.com/watch?v=e2Qi-hAXdJo
- (2020) Presence of Genetic Variants Among Young Men With Severe COVID-19. JAMA. PMID 32706371
- (2020) Identification of novel mutations in themethyltransferase complex (Nsp10-Nsp16) of SARS-CoV-2. Biochem Biophys Rep. PMID 33072893
- (2020) Angiotensin-converting enzyme 2 (ACE2) as a SARS-CoV-2 receptor: molecular mechanisms and potential therapeutic target. Intensive Care Med. PMID 32125455
- (2020) The crystal structure of nsp10-nsp16 heterodimer from SARS-CoV-2 in complex with S-adenosylmethionine. bioRxiv. PMID 32511376
- (2020) SARS-CoV-2 Cell Entry Depends on ACE2 and TMPRSS2 and Is Blocked by a Clinically Proven Protease Inhibitor. Cell. PMID 32142651
- (2020) Chemistry and Biology of SARS-CoV-2. Chem. PMID 32529116
- (2020) Remdesivir and SARS-CoV-2: Structural requirements at both nsp12 RdRp and nsp14 Exonuclease active-sites. Antiviral Res. PMID 32283108
- (2020) HDL-scavenger receptor B type 1 facilitates SARS-CoV-2 entry. Nat Metab. PMID 33244168
- (2020) Cholesterol 25-Hydroxylase inhibits SARS-CoV-2 and other coronaviruses by depleting membrane cholesterol. EMBO J. PMID 32944968
- (2020) A potential role for integrins in host cell entry by SARS-CoV-2. Antiviral Res. PMID 32130973
- (2020) TMPRSS2 and TMPRSS4 promote SARS-CoV-2 infection of human small intestinal enterocytes. Sci Immunol. PMID 32404436
- (2020) Sphingosine prevents binding of SARS-CoV-2 spike to its cellular receptor ACE2. J Biol Chem. PMID 32917722
- (2020) Does the human placenta express the canonical cell entry mediators for SARS-CoV-2? Elife. PMID 32662421
- (2020) Neuropilin-1 facilitates SARS-CoV-2 cell entry and infectivity. Science. PMID 33082293
- (2020) Cell entry mechanisms of SARS-CoV-2. Proc Natl Acad Sci U S A. PMID 32376634
- (2020) Crystal Structure of the SARS-CoV-2 Non-structural Protein 9, Nsp9. iScience. PMID 32592996
- (2020) From SARS and MERS CoVs to SARS-CoV-2: moving toward more biased codon usage in viral structural and non-structural genes. J Med Virol. PMID 32159237
- (2020) Neuropilin-1 facilitates SARS-CoV-2 cell entry and provides a possible pathway into the central nervous system https://doi.org/10.1101/2020.06.07.137802. DOI 10.1101/2020.06.07.137802
- (2020) Simultaneous Treatment of COVID-19 With Serine Protease Inhibitor Camostat and/or Cathepsin L Inhibitor? J Clin Med Res. PMID 32489508
- (2020) The crystal structure of Nsp9 replicase protein of COVID-19 https://www.ebi.ac.uk/pdbe/entry/pdb/6w4b. URL https://www.ebi.ac.uk/pdbe/entry/pdb/6w4b
- (2020) Structure of replicating SARS-CoV-2 polymerase. Nature. PMID 32438371
- (2020) Emerging SARS-CoV-2 mutation hot spots include a novel RNA-dependent-RNA polymerase variant. J Transl Med. PMID 32321524
- (2020) Structural basis for the recognition of the SARS-CoV-2 by full-length human ACE2. Science. PMID 32132184
- (2020) The Enzymatic Activity of the nsp14 Exoribonuclease Is Critical for Replication of MERS-CoV and SARS-CoV-2. J Virol. PMID 32938769
- (2020) Preprint: TMPRSS2 and furin are both essential for proteolytic activation and spread of SARS-1 CoV-2 in human airway epithelial cells and provide promising drug targets 10.1101/2020.04.15.042085v1. DOI 10.1101/2020.04.15.042085v1
- (2020) Genetic evolution analysis of 2019 novel coronavirus and coronavirus from other species. Infect Genet Evol. PMID 32169673